Estradiol
Gadus morhua, Comparative Toxicogenomics Database, MeSH D004958

Estradiol results in increased expression of protein:
- CYP1A, CYP3A (PMID 15084407)

Estradiol results in increased secretion of protein:
- VTG3 (PMID 39087390)
